rpl23a (ZFIN:ZDB-GENE-030131-7479)
GO-CAM causal activity model. Organism: Danio rerio.

Annotated activities:
- rpl23a acts causally upstream of or within regulation of cell cycle [PMID 15138505]
- rpl23a acts causally upstream of or within pancreas development [PMID 23697888]